MIBiG BGC0002875: QS-21

Organism: Quillaja saponaria  (NCBI taxon 32244)
Biosynthetic class: terpene, Triterpene (synthases WEU75096.1)
Locus: CM055615, positions 954859-1096166. Evidence linking the locus to the compound: Heterologous expression [doi:10.1038/s41589-023-01538-5, doi:10.1126/science.adf3727]
Locus: CM055615, positions 21628231-21632669. Evidence linking the locus to the compound: Heterologous expression [doi:10.1038/s41589-023-01538-5, doi:10.1126/science.adf3727]
Locus: CM055607, positions 127962-130065. Evidence linking the locus to the compound: Heterologous expression [doi:10.1038/s41589-023-01538-5, doi:10.1126/science.adf3727]; Heterologous expression [doi:10.1038/s41589-023-01538-5]
Locus: CM055614, positions 127962-130065. Evidence linking the locus to the compound: Heterologous expression [doi:10.1038/s41589-023-01538-5, doi:10.1126/science.adf3727]; Heterologous expression [doi:10.1038/s41589-023-01538-5]
Locus: CM055613, positions 541101-545344. Evidence linking the locus to the compound: Heterologous expression [doi:10.1038/s41589-023-01538-5, doi:10.1126/science.adf3727]; Heterologous expression [doi:10.1038/s41589-023-01538-5]
Locus: CM055618, positions 14541022-14542458. Evidence linking the locus to the compound: Heterologous expression [doi:10.1038/s41589-023-01538-5, doi:10.1126/science.adf3727]
Locus: CM055615, positions 16722693-16774740. Evidence linking the locus to the compound: Heterologous expression [doi:10.1038/s41589-023-01538-5, doi:10.1126/science.adf3727]; Heterologous expression [doi:10.1038/s41589-023-01538-5]
Locus: CM055611, positions 441504-454869. Evidence linking the locus to the compound: Heterologous expression [doi:10.1038/s41589-023-01538-5, doi:10.1126/science.adf3727]; Heterologous expression [doi:10.1038/s41589-023-01538-5]
Locus: CM055609, positions 14125477-14126928. Evidence linking the locus to the compound: Heterologous expression [doi:10.1038/s41589-023-01538-5, doi:10.1126/science.adf3727]
Locus: CM055605, positions 2225526-2228597. Evidence linking the locus to the compound: Heterologous expression [doi:10.1038/s41589-023-01538-5, doi:10.1126/science.adf3727]
Locus: CM055612, positions 1263082-1264752. Evidence linking the locus to the compound: In vitro expression [doi:10.1038/s41589-023-01538-5]
Locus: CM055613, positions 24884339-24886840. Evidence linking the locus to the compound: In vitro expression [doi:10.1038/s41589-023-01538-5]
Locus: CM055610, positions 17999945-18001402. Evidence linking the locus to the compound: Heterologous expression [doi:10.1038/s41589-023-01538-5]
Locus: CM055608, positions 26441945-26443459. Evidence linking the locus to the compound: Heterologous expression [doi:10.1038/s41589-023-01538-5]
Locus: CM055612, positions 3079697-3081349. Evidence linking the locus to the compound: In vitro expression [doi:10.1038/s41589-023-01538-5]
Locus: CM055610, positions 21003778-21005065. Evidence linking the locus to the compound: In vitro expression [doi:10.1038/s41589-023-01538-5]
Annotation: completeness complete, quality high, entry retired (multi-record entry not supported).

Earliest clustered step is C16a (via CYP), latest is acyltransferase to add first C9 unit to long acyl chain on QS-21

Compounds
- QS-21: C92H148O46, 1988.9242 Da; class Higher terpenoid; SMILES CC[C@H](C)[C@H](C[C@@H](CC(=O)O[C@@H](C[C@@H](CC(=O)O[C@H]1[C@H](O[C@H]([C@@H]([C@H]1O)O[C@H]2[C@@H]([C@@H]([C@H]([C@@H](O2)C)O[C@H]3[C@@H]([C@H]([C@@H](CO3)O)O[C@H]4[C@@H]([C@](CO4)(CO)O)O)O)O)O)OC(=O)[C@]56CCC(C[C@H]5C7=CC[C@@H]8[C@]9(CC[C@@H]([C@@]([C@@H]9CC[C@]8([C@@]7(C[C@H]6O)C)C)(C)C=O)O[C@H]1[C@@H]([C@H]([C@@H]([C@H](O1)C(=O)O)O)O[C@H]1[C@@H]([C@H]([C@@H](CO1)O)O)O)O[C@H]1[C@@H]([C@H]([C@H]([C@H](O1)CO)O)O)O)C)(C)C)C)O)[C@@H](C)CC)O)O[C@H]1[C@@H]([C@H]([C@@H](O1)CO)O)O; bioactivity: immunomodulatory; structure evidence: NMR [doi:10.1126/science.adf3727]; database ids pubchem:73652135

Annotated genes
- ACT2 (O6P43_026340): acyltransferase
- CYP716A297 (O6P43_026343): C16α oxidase
- UGT91AP1 (O6P43_026349): O-glucosyltransferase
- UGT74BX1 (O6P43_026350): O-fucosyltransferase
- UGT91AR1 (O6P43_026351): O-rhamnosyltransferase
- QsFucSyn (O6P43_026352): D-fucose synthase
- QsCSlM1 (O6P43_026353): 3-O-glucuronosyltransferase
- PKS5 (O6P43_015169): 6-methyl-3,5-dioxooctanoyl-CoA synthase
- CCL1 (O6P43_020499): 2-MB-CoA ligase
- UGT73CZ2 (O6P43_010220): α-l-ArafT
- ACT3 (O6P43_014755): acyltransferase
- KR2 (O6P43_023926): keto-reductase
- KR1 (O6P43_018799): keto-reductase
- QsAXS (O6P43_000412): Apiose/xylose synthase
- UGT73B44 (O6P43_013193): O-rhamnosyltransferase
- UGT73CY2 (O6P43_016474): O-apiosyltransferase
- UGT73CY3 (O6P43_016475): O-xylosyltransferase
- UGT91AQ1 (O6P43_016476): O-xylosyltransferase
- UGT73CX1 (O6P43_027315): O-xylosyltransferase
- UGT73CX2 (O6P43_027317): O-rhamnosyltransferase
- UGT73CU3 (O6P43_033256): O-galactosyltransferase
- QsCSlM2 (O6P43_021460): 3-O-glucuronosyltransferase
- CYP714E52 (O6P43_025171): C23 oxidase
- CYP716A224 (O6P43_003868): C28 oxidase
- QsbAS1 (O6P43_028033): beta-amyrin synthase

References: doi:10.1038/s41589-023-01538-5, doi:10.1126/science.adf3727, doi:10.4049/jimmunol.146.2.431